MNXR186349: reaction in the MetaNetX namespace

Reaction: taxa-4(20),11-dien-5alpha-ol + Flavin + H2O = taxa-4(5),11(12)-diene + Reduced flavin + O2
Not balanced or not checked.
EC numbers: 1.14.99.37 (Transferred entry: 1.14.14.176)

The same reaction in each source database:
- ModelSEED rxn45526: O2 + Taxa-4,11-diene + Reduced flavin = H2O + H+ + Taxa-4(20),11(12)-dien-5alpha-ol + Flavin
